Pyridoxine 5'-phosphate biosynthesis in Stutzerimonas stutzeri (strain A1501) (Pseudomonas stutzeri)

Class: Cofactor biosynthesis

Sub-pathway: pyridoxine 5'-phosphate from D-erythrose 4-phosphate
Step 2 of 5: Erythronate-4-phosphate dehydrogenase, gene pdxB (PST_1818), UniProt A4VKJ1, EC 1.1.1.290
  4-phospho-D-erythronate + NAD(+) = (R)-3-hydroxy-2-oxo-4-phosphooxybutanoate + NADH + H(+) [RHEA:18829]
  Location: Cytoplasm
  Evidence for the pathway: by sequence model
Step 4 of 5: 4-hydroxythreonine-4-phosphate dehydrogenase, gene pdxA (PST_0727), UniProt A4VHI1, EC 1.1.1.262
  4-(phosphooxy)-L-threonine + NAD(+) = 3-amino-2-oxopropyl phosphate + CO2 + NADH [RHEA:32275]
  Cofactors: Zn(2+), Mg(2+), Co(2+)
  Location: Cytoplasm
  Evidence for the pathway: by sequence model
Step 5 of 5: Pyridoxine 5'-phosphate synthase, gene pdxJ (PST_1234), UniProt A4VIX8, EC 2.6.99.2
  3-amino-2-oxopropyl phosphate + 1-deoxy-D-xylulose 5-phosphate = pyridoxine 5'-phosphate + phosphate + 2 H2O + H(+) [RHEA:15265]
  Location: Cytoplasm
  Evidence for the pathway: by sequence model
